Organism: Homo sapiens
Source: CORUM
Purification: anti tag coimmunoprecipitation
Reference: PMID 16287852

Subunits (3):
- RBBP8 (RB binding protein 8, endonuclease): DNA endonuclease RBBP8
- RBPJ (recombination signal binding protein for immunoglobulin kappa J region): Recombining binding protein suppressor of hairless
- SPEN (spen family transcriptional repressor): Msx2-interacting protein

Complex: SHARP-CtIP-RBP-Jkappa complex
The ternary complex is formed only when both SHARP and CtIP are expressed.
Functions: DNA binding; nucleus; Notch signaling pathway; negative regulation of DNA-templated transcription
